One subsystem of iECUMN_1333, a genome-scale metabolic model of Escherichia coli UMN026: 16 reactions and 15 genes.

- (R)-2,3-Dihydroxy-3-methylbutanoate -> 3-Methyl-2-oxobutanoate + H2O in the cytosol. Dihydroxy-acid dehydratase (2,3-dihydroxy-3-methylbutanoate) (EC 4.2.1.9), encoded by ilvD [ECUMN_4297].
- 3-Methyl-2-oxobutanoate + Acetyl-CoA + H2O -> 3-Carboxy-3-hydroxy-4-methylpentanoate + CoA + H+ in the cytosol. 2-isopropylmalate synthase (EC 2.3.3.13), encoded by leuA [ECUMN_0076].
- 2-Isopropylmaleate + H2O <-> 3-Carboxy-3-hydroxy-4-methylpentanoate in the cytosol. 2-isopropylmalate hydratase (EC 4.2.1.33), encoded by leuD [ECUMN_0073] and leuC [ECUMN_0074].
- 2-Oxoglutarate + L-Valine <-> 3-Methyl-2-oxobutanoate + L-Glutamate in the cytosol. Valine transaminase (EC 2.6.1.42, 2.6.1.6), encoded by ilvE [ECUMN_4296].
- 3-Methyl-2-oxobutanoate + L-Alanine <-> Pyruvate + L-Valine in the cytosol. Valine-pyruvate aminotransferase (EC 2.6.1.66), encoded by avtA [ECUMN_4085].
- 2-Oxobutanoate + H+ + Pyruvate -> (S)-2-Aceto-2-hydroxybutanoate + CO2 in the cytosol. 2-aceto-2-hydroxybutanoate synthase (EC 2.2.1.6), encoded by (ilvN [ECUMN_4201] and ilvB [ECUMN_4202]) or (ilvI [ECUMN_0078] and ilvH [ECUMN_0079]).
- (S)-2-Aceto-2-hydroxybutanoate + H+ + NADPH <-> (R)-2,3-Dihydroxy-3-methylpentanoate + NADP+ in the cytosol. Ketol-acid reductoisomerase (2-Acetolactate) (EC 1.1.1.86), encoded by ilvC [ECUMN_4300].
- (R)-2,3-Dihydroxy-3-methylpentanoate -> (S)-3-Methyl-2-oxopentanoate + H2O in the cytosol. Dihydroxy-acid dehydratase (2,3-dihydroxy-3-methylpentanoate) (EC 4.2.1.9), encoded by ilvD [ECUMN_4297].
- 2-Oxoglutarate + L-Isoleucine <-> (S)-3-Methyl-2-oxopentanoate + L-Glutamate in the cytosol. Isoleucine transaminase (EC 2.6.1.42), encoded by ilvE [ECUMN_4296].
- 4-Methyl-2-oxopentanoate + L-Glutamate -> 2-Oxoglutarate + L-Leucine in the cytosol. Leucine transaminase (irreversible) (EC 2.6.1.42, 2.6.1.6, 2.6.1.67), encoded by ilvE [ECUMN_4296] or tyrB [ECUMN_4588].
- H+ + 2 Pyruvate -> (S)-2-Acetolactate + CO2 in the cytosol. Acetolactate synthase (EC 2.2.1.6), encoded by (ilvN [ECUMN_4201] and ilvB [ECUMN_4202]) or (ilvI [ECUMN_0078] and ilvH [ECUMN_0079]).
- (R)-2,3-Dihydroxy-3-methylbutanoate + NADP+ <-> (S)-2-Acetolactate + H+ + NADPH in the cytosol. Ketol-acid reductoisomerase (2,3-dihydroxy-3-methylbutanoate) (EC 1.1.1.86, 1.1.1.383), encoded by ilvC [ECUMN_4300].
- 3-Carboxy-2-hydroxy-4-methylpentanoate + NAD+ -> 3-Carboxy-4-methyl-2-oxopentanoate + H+ + NADH in the cytosol. 3-isopropylmalate dehydrogenase (EC 1.1.1.85), encoded by leuB [ECUMN_0075].
- 3-Carboxy-4-methyl-2-oxopentanoate + H+ -> 4-Methyl-2-oxopentanoate + CO2 in the cytosol. 2-Oxo-4-methyl-3-carboxypentanoate decarboxylation (EC 1.1.1.85), spontaneous (no gene).
- 3-Carboxy-2-hydroxy-4-methylpentanoate <-> 2-Isopropylmaleate + H2O in the cytosol. 3-isopropylmalate dehydratase (EC 4.2.1.33), encoded by leuD [ECUMN_0073] and leuC [ECUMN_0074].
- L-Threonine -> 2-Oxobutanoate + Ammonium in the cytosol. L-threonine deaminase (EC 4.3.1.19), encoded by tdcB [ECUMN_3601] or ilvA [ECUMN_4298].

Genes: ilvN, ilvB, ilvI, ilvH, ilvD, ilvE, leuB, leuD, leuC, leuA, tyrB, ilvC, tdcB, ilvA, avtA

Subsystem: Valine, Leucine, and Isoleucine Metabolism